Organism: Lactobacillus casei ATCC 334
Source: RegPrecise 3
Regulator type: RNA regulatory element
Size: 2 genes in 1 operons
Method: comparative genomics reconstruction; positions are relative to the first gene's start codon

Regulated operons:
Operon glyQ-glyS
  Element: TGAATCGGTGATGAG... at -241 (score 50.9)
  glyQ (LSEI_1504): Glycyl-tRNA synthetase alpha chain (EC 6.1.1.14)
  glyS (LSEI_1503): Glycyl-tRNA synthetase beta chain (EC 6.1.1.14)

Regulon: T-box(Gly) regulon
Biological process: Amino acid metabolism
Effector: Gly-tRNA
Regulator family: RF00230
Regulog: T-box(Gly) - Lactobacillaceae
